Regulon: SO4705 regulon
Organism: Shewanella pealeana ATCC 700345
Source: RegPrecise 3
Regulator type: Transcription factor
Regulation mode: repressor
Size: 2 genes in 2 operons
Method: comparative genomics reconstruction; positions are relative to the first gene's start codon
Regulator family: XRE
Regulator locus tag: Spea_2004
Regulog: SO4705 - Shewanellaceae

Regulated operons:
Operon SO4705
  Site: TTGTAGTCTAGTGTAATTTTCATTACAA at -65 (score 7)
  SO4705 (Spea_2004): transcriptional regulator, XRE family
Operon SO4706
  Site: TTGTAATGAAAATTACACTAGACTACAA at -112 (score 7)
  SO4706 (Spea_2005): Malate synthase-related protein
